Pathway: L-tryptophan biosynthesis
Organism: Thermodesulfovibrio yellowstonii (strain ATCC 51303 / DSM 11347 / YP87)

Class: Amino-acid biosynthesis

Sub-pathway: L-tryptophan from chorismate
Step 3 of 5: N-(5'-phosphoribosyl)anthranilate isomerase, gene trpF (THEYE_A0943), UniProt B5YKL4, EC 5.3.1.24
  N-(5-phospho-beta-D-ribosyl)anthranilate = 1-(2-carboxyphenylamino)-1-deoxy-D-ribulose 5-phosphate [RHEA:21540]
  Evidence for the pathway: by sequence model
